Dpm2, dolichol-phosphate (beta-D) mannosyltransferase 2 (Mus musculus)
============================================================

Lipid-related gene in the LIPID MAPS Proteome Database (LMP005074). Gene ID 13481. UniProt Q545R7.

Synonyms: AW557993; R75484
Map Location: 2 B 2
GO function: dolichyl-phosphate beta-D-mannosyltransferase activity (ISO); enzyme regulator activity (IEA)
GO process: dolichol metabolic process (ISO); GPI anchor biosynthetic process (ISO); regulation of protein stability (IEA)
GO component: dolichol-phosphate-mannose synthase complex (ISO); endoplasmic reticulum (ISO); glycosylphosphatidylinositol-N-acetylglucosaminyltransferase (GPI-GnT) complex (IEA); integral component of endoplasmic reticulum membrane (IEA); integral component of membrane (ISM); perinuclear region of cytoplasm (IEA)
Domains: Dolichol phosphate-mannose biosynthesis regulatory